A lipid-related gene of Arabidopsis thaliana (LIPID MAPS Proteome Database).

GO function: GPI-anchor transamidase activity (IEA); cysteine-type endopeptidase activity (IEA)
GO process: attachment of GPI anchor to protein (IEA)
GO component: GPI-anchor transamidase complex (IEA); endoplasmic reticulum (IDA)
Domains: GPI-anchor transamidase; Peptidase C13, legumain

Together, these records describe AT1G08750, putative glycosylphosphatidylinositol-anchor transamidase (Arabidopsis thaliana).